MNXR137616: acyl-CoA dehydrogenase (isovaleryl-CoA)

Reaction: NADH (MNXM10) + 3-methylbut-2-enoyl-CoA (MNXM1363971) + H(+) (MNXM1) = 3-methylbutanoyl-CoA (MNXM1363975) + NAD(+) (MNXM8)
Mass and charge balanced.
EC numbers: 1.3.99.10 (Transferred entry: 1.3.8.4)

The same reaction in each source database:
- ModelSEED rxn13659 (acyl-CoA dehydrogenase (isovaleryl-CoA); ACOAD8): NAD + Isovaleryl-CoA = NADH + H+ + Dimethylacryloyl-CoA
- VMH ACOAD8x: Nicotinamide adenine dinucleotide + Isovaleryl-CoA => h + Nicotinamide adenine dinucleotide - reduced + 3-methylbut-2-enoyl-CoA(4-)
